Organism: Rhodococcus rhodochrous

Member: 3-oxocholest-4-en-26-oate--CoA ligase, gene fadD19, UniProt E3UUE6, EC 6.2.1.42
  (25S)-3-oxocholest-4-en-26-oate + ATP + CoA = (25S)-3-oxocholest-4-en-26-oyl-CoA + AMP + diphosphate [RHEA:29291] PMID:21602385
  Function: Involved in the degradation of the side chains of C-24 branched-chain sterols. Catalyzes the ATP-dependent CoA thioesterification of the sterol 3-oxocholest-4-en-26-oate to yield 3-oxocholest-4-en-26-oyl-CoA. It can also use beta-sitosterol, campesterol and 3beta-hydroxy-5-cholesten-26-oate.
  Evidence for the pathway: curator inference (PMID:21602385)

Pathway: cholesterol metabolism (steroid metabolism) in Rhodococcus rhodochrous.
